# HPS4
Organism: Homo sapiens
Identifier: Q9NQG7
Protein name: BLOC-3 complex member HPS4

Regulation collected from pathway and interaction resources:
1. AR (Androgen receptor) regulates transcription of HPS4 [HTRIdb; PMID 20610535]
2. hsa-miR-1-3p targets the mRNA of HPS4 [miRecords; PMID 15685193]
3. Binding partners, no direction known: HPS1 [HINT, HPRD, IntAct, SPIKE; PMID 12756248, 12847290, 20048159, 23084991, 17145710]; RAC1 [SPIKE; PMID 20936779]

Intercellular roles and location: intracellular